Fatty acid biosynthesis in Streptomyces avermitilis (strain ATCC 31267 / DSM 46492 / JCM 5070 / NBRC 14893 / NCIMB 12804 / NRRL 8165 / MA-4680)

Class: Lipid metabolism

Member: Beta-ketoacyl-[acyl-carrier-protein] synthase III 1, gene fabH1 (SAV_5787), UniProt Q82BB8, EC 2.3.1.180
  malonyl-[ACP] + acetyl-CoA + H(+) = 3-oxobutanoyl-[ACP] + CO2 + CoA [RHEA:12080]
  Location: Cytoplasm
  Evidence for the pathway: by sequence model
Member: Beta-ketoacyl-[acyl-carrier-protein] synthase III 2, gene fabH2 (SAV_1831), UniProt Q82M29, EC 2.3.1.180
  malonyl-[ACP] + acetyl-CoA + H(+) = 3-oxobutanoyl-[ACP] + CO2 + CoA [RHEA:12080]
  Location: Cytoplasm
  Evidence for the pathway: by sequence model
Member: Enoyl-[acyl-carrier-protein] reductase [NADH], gene fabV (SAV_2367), UniProt Q93HE4, EC 1.3.1.9
  a 2,3-saturated acyl-[ACP] + NAD(+) = a (2E)-enoyl-[ACP] + NADH + H(+) [RHEA:10240]
  Function: Involved in the final reduction of the elongation cycle of fatty acid synthesis (FAS II). Catalyzes the reduction of a carbon-carbon double bond in an enoyl moiety that is covalently linked to an acyl carrier protein (ACP).
  Evidence for the pathway: by sequence model
